ZC3H11A (zinc finger CCCH-type containing 11A)
Signalling relations curated in SPIKE. Organism: Homo sapiens.

Upstream: ATM regulates (effect not stated) ZC3H11A by phosphorylation [Matsuoka 2007, PMID 17525332]
Interacts with: MLH1 (Y2H) [PMID 16189514, 17145710]